L-lysine biosynthesis via DAP pathway in Escherichia coli O81 (strain ED1a)

Class: Amino-acid biosynthesis

Sub-pathway: (S)-tetrahydrodipicolinate from L-aspartate
Step 3 of 4: 4-hydroxy-tetrahydrodipicolinate synthase, gene dapA (ECED1_2913), UniProt B7MYB7, EC 4.3.3.7
  L-aspartate 4-semialdehyde + pyruvate = (2S,4S)-4-hydroxy-2,3,4,5-tetrahydrodipicolinate + H2O + H(+) [RHEA:34171]
  Location: Cytoplasm
  Evidence for the pathway: by sequence model
Step 4 of 4: 4-hydroxy-tetrahydrodipicolinate reductase, gene dapB (ECED1_0029), UniProt B7MNN7, EC 1.17.1.8
  (S)-2,3,4,5-tetrahydrodipicolinate + NAD(+) + H2O = (2S,4S)-4-hydroxy-2,3,4,5-tetrahydrodipicolinate + NADH + H(+) [RHEA:35323]
  (S)-2,3,4,5-tetrahydrodipicolinate + NADP(+) + H2O = (2S,4S)-4-hydroxy-2,3,4,5-tetrahydrodipicolinate + NADPH + H(+) [RHEA:35331]
  Location: Cytoplasm
  Function: Catalyzes the conversion of 4-hydroxy-tetrahydrodipicolinate (HTPA) to tetrahydrodipicolinate.
  Evidence for the pathway: by sequence model

Sub-pathway: DL-2,6-diaminopimelate from LL-2,6-diaminopimelate
Step 1 of 1: Diaminopimelate epimerase, gene dapF (ECED1_4494), UniProt B7MR29, EC 5.1.1.7
  (2S,6S)-2,6-diaminopimelate = meso-2,6-diaminopimelate [RHEA:15393]
  Location: Cytoplasm
  Function: Catalyzes the stereoinversion of LL-2,6-diaminopimelate (L,L-DAP) to meso-diaminopimelate (meso-DAP), a precursor of L-lysine and an essential component of the bacterial peptidoglycan.
  Evidence for the pathway: by sequence model
